Compound: Fluchloralin
KEGG compound C18730

## Properties
  Formula: C12H13ClF3N3O4
  Exact mass: 355.0547
  Mol weight: 355.6975

## Classification
  Pesticides > Pesticides > Herbicides > Dinitroaniline herbicides

## Cross-references
  CAS: 33245-39-5
  PubChem: 124489404
  ChEBI: 81919
